Contribution of a novel gene to lysergic acid amide synthesis in Metarhizium brunneum
Contribution of a novel gene to lysergic acid amide synthesis in Metarhizium brunneum. Kelcie N. Britton, et al. BMC Res Notes. 2022;15:183. PMC9118626, F1

Pathway to lysergic acid amides. Enzymes demonstrated (or hypothesized, in the case of EasP) to have roles are indicated at relevant steps. LAH, lysergic acid α-hydroxyethylamide; red, reduction by reductase domain of Lps3; R, to Lps3 via pantetheine. Dashed arrows indicate hypothesized steps, with those involving EasP shown in gray

Text mining of the figure suggests these Homo sapiens genes: GPR174, DSG4, IRF6, DESI1, SLC35G1, IK, DYRK3, DECR1
